ModelSEED model template for human. Each reaction is followed by the functional roles that bring it into a model.

NADPH + O2 + L-Tyrosine <=> H2O + NADP + N-Hydroxy-L-tyrosine (rxn00523; conditional)
NADPH + O2 + H+ + N-Hydroxy-L-tyrosine <=> H2O + NADP + N,N-Dihydroxy-L-tyrosine (rxn03082; conditional)
H+ + N,N-Dihydroxy-L-tyrosine <=> H2O + CO2 + (Z)-4-Hydroxyphenylacetaldehyde-oxime (rxn04971; conditional)
NADPH + O2 + H+ + (Z)-4-Hydroxyphenylacetaldehyde-oxime <=> 2 H2O + NADP + (S)-4-Hydroxymandelonitrile (rxn03993; conditional)
(S)-4-Hydroxymandelonitrile <=> HCN + p-Hydroxybenzaldehyde (rxn01935; conditional)
  requires: hydroxymandelonitrile lyase (EC 4.1.2.11)
Formamide <=> H2O + HCN (rxn01023; conditional)
L-Asparagine <=> H2O + L-3-Cyanoalanine (rxn00937; conditional)
2 H2O + L-3-Cyanoalanine <=> NH3 + L-Aspartate (rxn00343; conditional)
Acetone cyanhydrin <=> HCN + Acetone (rxn01131; conditional)
  requires: aliphatic (R)-hydroxynitrile lyase (EC 4.1.2.46)
NH3 + Acetaldehyde + HCN <=> H2O + H+ + alpha-Aminopropiononitrile (rxn01024; gapfilling)
2 H2O + H+ + alpha-Aminopropiononitrile <=> NH3 + L-Alanine (rxn09519; gapfilling)
H2O + (R)-Prunasin <=> D-Glucose + Mandelonitrile (rxn01860; conditional)
Mandelonitrile <=> HCN + Benzaldehyde (rxn01296; conditional)
NH3 + HCN + 4-Oxobutanoate <=> H2O + H+ + 4-Amino-4-cyanobutanoic acid (rxn01206; gapfilling)
2 H2O + H+ + 4-Amino-4-cyanobutanoic acid <=> NH3 + L-Glutamate (rxn01377; conditional)
L-Glutamate + L-3-Cyanoalanine <=> H2O + gamma-Glutamyl-beta-cyanoalanine (rxn02791; conditional)
  requires: Gamma-glutamyltranspeptidase (EC 2.3.2.2)
2 H2O + H+ + alpha-Aminopropiononitrile <=> NH3 + Alanine (rxn02525; conditional)
2 H2O + H+ + alpha-Aminopropiononitrile <=> NH3 + D-Alanine (rxn15410; gapfilling)
(Z)-Phenylacetaldehyde oxime <=> H2O + Benzyl cyanide (rxn07454; conditional)
2 H2O + H+ + 4-Amino-4-cyanobutanoic acid <=> NH3 + D-Glutamate (rxn15274; gapfilling)
H2O + (R)-Prunasin => beta-D-Glucose + Mandelonitrile (rxn15342; gapfilling)
H2O + (R)-Amygdalin => beta-D-Glucose + (R)-Prunasin (rxn15386; gapfilling)
D-Glucose + (R)-Prunasin <=> H2O + (R)-Amygdalin (rxn02139; conditional)
H2O + (R)-Amygdalin => (R)-Prunasin + alpha-D-Glucose (rxn15387; gapfilling)
H2O + (R)-Prunasin => Mandelonitrile + alpha-D-Glucose (rxn15343; gapfilling)
NADPH + O2 + L-Phenylalanine => H2O + NADP + N-Hydroxy-L-phenylalanine (rxn16423; gapfilling)
NADPH + O2 + H+ + N-Hydroxy-L-phenylalanine => H2O + NADP + N,N-Dihydroxy-L-phenylalanine (rxn16424; gapfilling)
H+ + N,N-Dihydroxy-L-phenylalanine => H2O + CO2 + (E)-Phenylacetaldoxime (rxn16425; gapfilling)
NADPH + O2 + L-Valine => H2O + NADP + N-hydroxy-L-valine (rxn24036; gapfilling)
NADPH + O2 + H+ + N-hydroxy-L-valine => H2O + NADP + N,N-dihydroxy-L-valine (rxn24038; gapfilling)
H+ + N,N-dihydroxy-L-valine => H2O + CO2 + Isobutyraldehyde oxime (rxn24040; gapfilling)
Isobutyraldehyde oxime <=> (Z)-2-methylpropanal-oxime (rxn24042; gapfilling)
NADPH + O2 + L-Isoleucine => H2O + NADP + 2-(hydroxyamino)-3-methylpentanoate (rxn25721; gapfilling)
NADPH + O2 + H+ + 2-(hydroxyamino)-3-methylpentanoate => H2O + NADP + N,N-dihydroxy-L-isoleucine (rxn25725; gapfilling)
L-Cysteine + HCN <=> H+ + H2S + L-3-Cyanoalanine (rxn02516; conditional)
H+ + L-3-Cyanoalanine <=> CO2 + 3-Aminopropiononitrile (rxn04465; conditional)
L-Glutamate + 3-Aminopropiononitrile <=> H2O + gamma-Glutamyl-3-aminopropiononitrile (rxn14123; conditional)
(2R)-2-Hydroxy-2-methylbutanenitrile <=> HCN + MEK (rxn16199; gapfilling)

The pathway above is Cyanoamino acid metabolism.